Reaction: N-Acetyl-D-glucosamine(anhydrous)N-Acetylmuramic acid + L-alanine-D-glutamate-meso-2,6-diaminoheptanedioate-D-alanine = an N-acetyl-D-glucosamine-(anhydrous)-N-acetylmuramoyl-tetrapeptide + H2O
Not balanced or not checked.
Compounds:
- N-Acetyl-D-glucosamine(anhydrous)N-Acetylmuramic acid (MNXM3060; biggM:anhgm), C19H29N2O12, charge -1, SMILES CC(=O)NC1=COC(CO)C(OC2OC(CO)C(O)C(O)C2NC(C)=O)C1OC(C)C(=O)[O-]
- L-alanine-D-glutamate-meso-2,6-diaminoheptanedioate-D-alanine (MNXM59271; biggM:LalaDgluMdapDala), C18H30N5O9, charge -1, SMILES CC([NH3+])C(=O)NC(CCCC(NC(=O)CCC(NC(=O)C(C)[NH3+])C(=O)[O-])C(=O)[O-])C(=O)[O-]
- an N-acetyl-D-glucosamine-(anhydrous)-N-acetylmuramoyl-tetrapeptide (MNXM739016; metacycM:CPD0-2292), C36H57N7O18*, charge -1, SMILES [*]C([NH3+])CCC[C@H](NC(=O)CC[C@@H](NC(=O)[C@H](C)NC(=O)[C@@H](C)O[C@H]1[C@H](O[C@@H]2O[C@H](CO)[C@@H](O)[C@H](O)[C@H]2NC(C)=O)C2COC(O2)[C@@H]1NC(C)=O)C(=O)[O-])C(=O)N[C@H](C)C(=O)[O-]
- H2O (WATER; mnx:WATER), H2O, charge 0, SMILES [H]O[H]

The same reaction in each source database:
- ModelSEED: H2O + N-Acetyl-D-glucosamine(anhydrous)N-Acetylmuramyl-tetrapeptide = L-alanine-D-glutamate-meso-2,6-diaminoheptanedioate-D-alanine + N-Acetyl-D-glucosamine(anhydrous)N-Acetylmuramic acid

Names: N-Acetyl-D-glucosamine(anhydrous)N-Acetylmuramyl-tetrapeptide amidase (periplasm); AGM4PApp; N-Acetyl-D-glucosamine(anhydrous)N-Acetylmuramyl-tetrapeptide amidase; AGM4PA

Source identifiers: ModelSEED rxn08076, ModelSEED rxn39044
MetaNetX MNXR152898
